MNXR161485: Phospholipid: diacylglycerol acyltransferase (16:1(9Z)/16:0/18:2(9Z,12Z))

Reaction: 1,2-Diacyl-sn-glycerol(16:1(9Z)/16:0) + Phosphatidylcholine(16:0/18:2(9Z,12Z)) = 1-16:0-2-lysophosphatidylcholine + Triacylglycerol (16:1(9Z)/16:0/18:2(9Z,12Z))
Not balanced or not checked.
Compounds:
- 1,2-Diacyl-sn-glycerol(16:1(9Z)/16:0) (MNXM1091520; biggM:12dgr1619Z160)
- Phosphatidylcholine(16:0/18:2(9Z,12Z)) (MNXM1093722; biggM:pc160182n6)
- 1-16:0-2-lysophosphatidylcholine (MNXM1091649; biggM:1agpc160)
- Triacylglycerol (16:1(9Z)/16:0/18:2(9Z,12Z)) (MNXM1094192; biggM:tag1619Z160182n6)

The same reaction in each source database:
- BiGG PLDAGAT_HDE_PALM_LNA_PC_2_c (Phospholipid: diacylglycerol acyltransferase (16:1(9Z)/16:0/18:2(9Z,12Z))): 1-16:0-2-lysophosphatidylcholine + Triacylglycerol (16:1(9Z)/16:0/18:2(9Z,12Z)) = 1,2-Diacyl-sn-glycerol(16:1(9Z)/16:0) + Phosphatidylcholine(16:0/18:2(9Z,12Z))
